Organism: Pseudomonas aeruginosa PAO1
Location: Cytoplasmic
General function: regulation of transcription, DNA-templated
Specific function: sequence-specific DNA binding transcription factor activity, sequence-specific DNA binding

Protein: probable transcriptional regulator (PA4508)